# 2-(hydroxymethyl)-4-(1-hydroxy-2-{[6-(4-phenylbutoxy)hexyl]amino}ethyl)phenol
Type: chemical
Organism: Homo sapiens
Identifier: CHEBI:64064

Targets:
- 2-(hydroxymethyl)-4-(1-hydroxy-2-{[6-(4-phenylbutoxy)hexyl]amino}ethyl)phenol (chemical) up-regulates the activity of ADRB2 by chemical activation. PMID 20590599